Relations of Homo sapiens RBMS3-AS3 in Comparative Toxicogenomics Database, through Pathway Commons

RBMS3-AS3 is affected by triclosan [PMID 30510588].